Organism: Dehalococcoides mccartyi (strain CBDB1)

Sub-pathway: riboflavin from 2-hydroxy-3-oxobutyl phosphate and 5-amino-6-(D-ribitylamino)uracil
Step 1 of 2: 6,7-dimethyl-8-ribityllumazine synthase, gene ribH (cbdbA1102), UniProt Q3ZY85, EC 2.5.1.78
  (2S)-2-hydroxy-3-oxobutyl phosphate + 5-amino-6-(D-ribitylamino)uracil = 6,7-dimethyl-8-(1-D-ribityl)lumazine + phosphate + 2 H2O + H(+) [RHEA:26152]
  Function: Catalyzes the formation of 6,7-dimethyl-8-ribityllumazine by condensation of 5-amino-6-(D-ribitylamino)uracil with 3,4-dihydroxy-2-butanone 4-phosphate. This is the penultimate step in the biosynthesis of riboflavin.
  Evidence for the pathway: by sequence model

Pathway: riboflavin biosynthesis (cofactor biosynthesis) in Dehalococcoides mccartyi (strain CBDB1).
